hflD-purB
Escherichia coli K-12 MG1655, RegulonDB 14.5

Location: 1190616-1192631, reverse strand
Promoter sequences: the transcription start is the capital letter

Genes in order:
1. hflD (b1132): lysogenization regulator
2. purB (b1131): adenylosuccinate lyase

Transcription units:
- hflD, purB, from promoter hflDp (sigma70), start -55 from hflD, sequence gccagtctgccgtcttctataacggtgaagtgtgcctcggtggcggtattattgagcagcGtctgccgctgccggtctgat; repressed by PurR-hypoxanthine. Strong evidence, PMID 2404765, 8969519.
